KITLG
Type: protein
Organism: Homo sapiens
Identifier: P21583
Protein name: Kit ligand

Curated causal relations that act on it:
- HMGA1 (High mobility group protein HMG-I/HMG-Y) increases the expression of KITLG by transcriptional regulation (indirect).
  Evidence (PMID 15378028; Homo sapiens, MCF-7 cell): Human KIT ligand promoter is positively regulated by HMGA1 in breast and ovarian cancer cells.